MNXR147703: protein-tyrosine-phosphatase

Reaction: O(4)-phospho-L-tyrosine residue (MNXM728694) + H2O (WATER) = Protein tyrosine (MNXM7713) + phosphate (MNXM9)
Not balanced or not checked.
Compounds:
- O(4)-phospho-L-tyrosine residue (MNXM728694; chebi:61972), C9H10NO5P*2, charge 0, SMILES [*]N[C@@H](CC1=CC=C(OP(=O)(O)O)C=C1)C([*])=O
- H2O (WATER; mnx:WATER), H2O, charge 0, SMILES [H]O[H]
- Protein tyrosine (MNXM7713; keggC:C00585), C10H10N2O3*2, charge 0, SMILES [*]NC(=O)[C@H](CC1=CC=C(O)C=C1)NC([*])=O
- phosphate (MNXM9; chebi:43474), HO4P, charge -2, SMILES [H]OP(=O)([O-])[O-]
EC numbers: 3.1.3.48 (protein-tyrosine-phosphatase)

The same reaction in each source database:
- MetaCyc PROTEIN-TYROSINE-PHOSPHATASE-RXN: a [protein]-L-tyrosine phosphate + H2O => phosphate + a [protein]-L-tyrosine
